Pathway figure: The auxin signaling pathway is modulated by apoplastic ROS
Paper: Apoplastic Reactive Oxygen Species Transiently Decrease Auxin Signaling and Cause Stress-Induced Morphogenic Response in Arabidopsis. Tiina Blomster, et al. Plant Physiol. 2011 Dec;157(4):1866-1883. PMC3327221, F7

Caption: The auxin signaling pathway is modulated by apoplastic ROS. The binding of auxin to TIR1/AFB receptors leads to the degradation of AUX/IAA repressors via the 26S proteasome, allowing the activation of ARF transcription factors and changes in gene expression. O3 treatment leads to the production of apoplastic ROS, which could suppress the auxin pathway by decreasing the expression of TIR1/AFBs independently of miR393 and SA. O3 may affect the stability of Aux/IAAs (e.g. IAA10 and IAA28), or ARF activity could be directly modulated independently of auxin F-box proteins. ARFs regulate auxin-dependent gene expression, which includes Aux/IAA transcripts. Decreased levels of Aux/IAA transcripts provide a feedback mechanism counteracting the increased Aux/IAA stability. In addition, apoplastic ROS modulated the expression of several genes involved in auxin signaling, polar transport, and biosynthesis. Chronic O3 exposure leads to SIMR, which is under negative regulation of the auxin signaling pathway.
